an N,N,N-trimethylornithine lipid (cpd37883) in ModelSEED biochemistry

formula C13H22N2O5R2, charge 0; SMILES *CC(=O)O[C@H](*)CC(=O)N[C@@H](CCC[N+](C)(C)C)C(=O)[O-]

ChEBI 138481

Formed in:
- 3 S-Adenosyl-L-methionine + an N(2)-[(3R)-3-(2-saturated-acyloxy)acyl]-L-ornithine lipid <=> 3 S-Adenosyl-homocysteine + 3 H+ + an N,N,N-trimethylornithine lipid (rxn49349)
- S-Adenosyl-L-methionine + an N,N-dimethylornithine lipid <=> S-Adenosyl-homocysteine + H+ + an N,N,N-trimethylornithine lipid (rxn53812)